EC 4.1.99.13: (6-4)DNA photolyase (BRENDA) (part 3 of 4)
Reaction: (6-4) photoproduct (in DNA) = 2 pyrimidine residues (in DNA)

Variants:
- construction of a cry1 gene replacement mutants and cry1 overexpressing strains, (DELTAcry1, OEcry1, DELTAblr1 and DELTAenv1 strains). The mutant strains and the parental strain QM9414 are grown under continuous exposure to blue light or in the dark for 72 h at 28°C. The results show that neither the gene replacement mutant nor the overexpressing strain have any colony morphology alterations, and conidiated normally, the two independent gene replacement mutants and overexpressing strains show the same unaltered behavior compared to wild-type; Trichoderma reesei [Guzman-Moreno 2014]
- construction of a knockout strain of cryB, termed 2.4.1DELTAcryB, which shows no detectable photoreduction of its FAD cofactor in vitro, but is able to maintain photoreactivation of Rhodobacter sphaeroides cells, in contrast, its in vitro repair activity is lost due to the inability to accumulate the repair-competent FADH- state under the assay conditions. In vivo photoreactivation is also functional when binding of FAD or the antenna chromophore is impaired, or when only low amounts of both are present. The impairment of one of the two light absorbing cofactors at a time through mutagenesis strongly influences the kinetics of photoreactivation, and the combination of both mutation completely abolishes CryB-dependent photoreactivation. The misfolding of the protein when trying to remove the iron-sulfur cluster by amino acid exchanges demonstrates its structural relevance for the protein. Survival rates of different Rhodobacter sphaeroides mutant strains after UV light treatment, and absorbance spectra of purified His-tagged CryB variants, overview; Cereibacter sphaeroides [von Zadow 2016]
- construction of a theoretical 3D model shows that the protein has a FAD-binding domain. Although the amino acids identity between Dunaliella salina (6-4)photolyase and Escherichia coli CPD photolyase is just 23%, the backbone structure shows a high similarity in overall folding, suggesting a parallel photoreversal mechanism in the two enzymes; Dunaliella salina [Yi 2006]
- expressing 6-4CiPhr in a photolyase-deficient Escherichia coli strain improves survival rate of the strain; Chlamydomonas sp. ICE-L [An 2018]
- expression of H64PRH does not show any photoreactivating effects on the survival of UV-irradiated Escherichia coli. Using a gel shift assay with with un-irradiated and UV-irradiated DNA probes it is shown that H64PRH protein does not possess any binding activity to either DNA probe; Homo sapiens [Todo 1997a]
- light-dependent repair of UV-induced (6-4) photoproducts is investigated in an excision repair-deficient Arabidopsis mutant. It is demonstrated that (6-4) photoproducts are efficiently eliminated in a light-dependent manner which occurs in the presence of blue light (435 nm) but not upon exposure to light of longer wavelengths; Arabidopsis thaliana [Chen 1994]
- mutants on cysteines that coordinate the Fe-S cluster of PhrB are either insoluble or not expressed. The same result is found for proteins with a truncated C-terminus, in which one of the Fe-S binding cysteines is mutated and for expression in minimal medium with limited Fe concentrations. Construction of two truncated versions of PhrB, designated PhrB-C and PhrB-D, which consist of amino acids 1-432 and 1-476, respectively. In PhrB-C, three of the Fe-S coordinating Cys residues aremissing, in PhrB-D, all Cys residues are present but the two C-terminal helices are missing. PhrB-C is insoluble under all tested conditions, whereas PhrB-D is partially soluble. With expression of PhrB by Escherichia coli cells growing in minimal medium without iron, PhrB is also insoluble. Thus, all conditions that might lead to a protein without Fe-S cluster result in very poor protein expression or insoluble protein; Agrobacterium fabrum [Graf 2015]
- sequencing of the cDNA clone reveals an open reading frame of encoding a protein of 526 amino acids (60600 Da) cDNA shows 58-54% amino acid identity to Drosophila (6-4)photolyase and its human homologue and 20-24% identity to the class I CPD photolyase; Xenopus laevis [Todo 1997c]
- the predicted amino acid sequence of the human protein has 48% identity with the Drosophila (6-4)photolyase over the entire protein; Homo sapiens [Todo 1996]
- C350S (site-directed mutagenesis, mutation of a Cys residue of the Fe-S cluster, the mutant protein is not expressed in Escherichia coli under conditions where the wild-type protein is expressed as soluble protein); Agrobacterium fabrum [Graf 2015]
- C434A/C437A (site-directed mutagenesis, the mutant cells show altered survival rates compaired to wild-type cells); Cereibacter sphaeroides [von Zadow 2016]
- C438S (site-directed mutagenesis, mutation of a Cys residue of the Fe-S cluster, the mutant protein is not expressed in Escherichia coli under conditions where the wild-type protein is expressed as soluble protein); Agrobacterium fabrum [Graf 2015]
- C441S (site-directed mutagenesis, mutation of a Cys residue of the Fe-S cluster, the mutant protein is not expressed in Escherichia coli under conditions where the wild-type protein is expressed as soluble protein); Agrobacterium fabrum [Graf 2015]
- E37F (site-directed mutagenesis, the mutant cells show altered survival rates compaired to wild-type cells); Cereibacter sphaeroides [von Zadow 2016]
- E37F/L366H (site-directed mutagenesis, the mutant cells show altered survival rates compaired to wild-type cells); Cereibacter sphaeroides [von Zadow 2016]
- E37F/W388F (site-directed mutagenesis, the mutant cells show altered survival rates compaired to wild-type cells); Cereibacter sphaeroides [von Zadow 2016]
- H354A (almost complete loss of repair activity); Xenopus laevis [Hitomi 2001]
- H354A (mutation of a conserved His residue: mutant is inactive in photorepair); Xenopus laevis [Schleicher 2007]
- H354A (site-directed mutagenesis, the mutant shows reduced repair activity compared to the wild-type enzyme); Xenopus laevis [Yamamoto 2017]
- H354A (site-directed mutagenesis, unlike for the wild-type, the difference FTIR spectrum of H354A coincides with the zero line, mutant H358A to possesses limited repair activity); Xenopus laevis [Yamada 2015]
- H358A (almost complete loss of repair activity, suggesting that His354 and His358 are essential for catalytic activity); Xenopus laevis [Hitomi 2001]
- H358A (mutation of a conserved His residue: mutant is inactive in photorepair); Xenopus laevis [Schleicher 2007]
- H358A (site-directed mutagenesis, unlike for the wild-type, the difference FTIR spectrum of enzyme mutant H358A is close to the zero line, mutant H358A to possesses highly limited repair activity); Xenopus laevis [Yamada 2015]
- H362A (site-directed mutagenesis of an active site residue, the mutant cells show altered survival rates compaired to wild-type cells, in vivo and in vitro inactive mutant, no influence of an altered cofactor composition on the lack of repair. The position of H362 in the active centre next to FAD and the amino acids is involved in FAD reduction); Cereibacter sphaeroides [von Zadow 2016]
- H364A (compared to wild-type mutant similar electron transfer dynamics in the range of 70-260 ps but decay to zero without any long plateaus, H364 is irreplaceable: Steady-state quantum yield measurements reveal a total lack of repair with the mutant); Arabidopsis thaliana [Li 2010]
- H364D (compared to wild-type mutant similar electron transfer dynamics in the range of 70-260 ps but decay to zero without any long plateaus, H364 is irreplaceable: Steady-state quantum yield measurements reveal a total lack of repair with the mutant); Arabidopsis thaliana [Li 2010]
- H364K (compared to wild-type mutant similar electron transfer dynamics in the range of 70-260 ps but decay to zero without any long plateaus, H364 is irreplaceable: Steady-state quantum yield measurements reveal a total lack of repair with the mutant); Arabidopsis thaliana [Li 2010]
- H364M (compared to wild-type mutant similar electron transfer dynamics in the range of 70-260 ps but decay to zero without any long plateaus, H364 is irreplaceable: Steady-state quantum yield measurements reveal a total lack of repair with the mutant); Arabidopsis thaliana [Li 2010]
- H364N (compared to wild-type mutant similar electron transfer dynamics in the range of 70-260 ps but decay to zero without any long plateaus, H364 is irreplaceable: Steady-state quantum yield measurements reveal a total lack of repair with the mutant); Arabidopsis thaliana [Li 2010]
- H364Y (compared to wild-type mutant similar electron transfer dynamics in the range of 70-260 ps but decay to zero without any long plateaus, H364 is irreplaceable: Steady-state quantum yield measurements reveal a total lack of repair with the mutant); Arabidopsis thaliana [Li 2010]
- H365N (mutant shows no repair activity); Drosophila melanogaster [Glas 2010]
- H366A (site-directed mutagenesis, in the mutant repair activity is lost); Agrobacterium fabrum [Graf 2015]
- H366N/L370M (site-directed mutagenesis, in the mutant repair activity is lost); Agrobacterium fabrum [Graf 2015]
- I51W (site-directed mutagenesis, the mutant PhrBI51W shows loss of the DMRL chromophore (due to structural rearrangements of the residues in the DMRL binding pocket), reduced photoreduction, and reduced DNA repair capacity compared to wild-type. The mutation only affects local protein environments, whereas the overall fold remains unchanged. The crystal structure of PhrBI51W shows how the bulky Trp leads to structural rearrangements in the DMRL chromophore pocket. Structure analysis of mutant PhrBI51W); Agrobacterium fabrum [Zhang 2017]
- K281G (a single T(6-4)T photoproduct in a 10-mer oligonucleotide is photoreactivated by this mutant. Mutant shows similar capacity of photoreactivation compared to wild-type. Over the pH range 6-9 no difference to wild-type. Over the pH range 9-11 the activity of K281G mutant declines sharply and less than 30% of the activity is retained at pH 11.0); Dunaliella salina [Zhang 2011b]
- K281R (a single T(6-4)T photoproduct in a 10-mer oligonucleotide is photoreactivated by this mutant. Mutant shows similar capacity of photoreactivation compared to wild-type. Over the pH range 6-9 no difference to wild-type. Over the pH range 9-11 the K281R mutant and the wild-type show more tolerance to the high pH (9.0-11.0), and at pH 11.0, 78.5% and 62.3% of the activity are retained, respectively); Dunaliella salina [Zhang 2011b]
- L355A (large decrease in the affinity to the (6-4) photoproduct substrate, suggesting a hydrophobic interaction with the (6-4)photoproduct); Xenopus laevis [Hitomi 2001]
- L366A (site-directed mutagenesis, the mutant cells show altered survival rates compaired to wild-type cells, the mutant shows reduced in vitro repair activity compared to wild-type, and highly reduced FAD content); Cereibacter sphaeroides [von Zadow 2016]
- L366F (site-directed mutagenesis, the mutant cells show altered survival rates compaired to wild-type cells, the mutant shows reduced in vitro repair activity compared to wild-type, and highly reduced FAD content); Cereibacter sphaeroides [von Zadow 2016]
- L366H (site-directed mutagenesis, the mutant cells show altered survival rates compaired to wild-type cells, the mutant shows reduced in vitro repair activity compared to wild-type, and highly reduced FAD content); Cereibacter sphaeroides [von Zadow 2016]
- Q288A (repair activity is not reduced); Xenopus laevis [Hitomi 2001]
- Q302A (site-directed mutagenesis of an active site residue, the mutant cells show altered survival rates compaired to wild-type cells); Cereibacter sphaeroides [von Zadow 2016]
- S431V (removal of the C-terminal roof-like subdomain of CryB including the [4Fe4S] cluster, two variants: variant CryBDELTAD432-V508 and CryBS431VDELTAS431-P507, both variants show highly reduced production and activity compared to wild-type); Cereibacter sphaeroides [von Zadow 2016]
- W291A (some enzymatic activity is retained); Xenopus laevis [Hitomi 2001]
- W342F (site-directed mutagenesis, the mutant shows highly reduced light-induced spectral changes compared to wild-type); Agrobacterium fabrum [Graf 2015]
- W388F (site-directed mutagenesis, the mutant cells show altered survival rates compaired to wild-type cells. The cofactor composition of CryB W338F does not differ from that of the wild-type protein. Considering the requirement of W338 for full reduction of FAD in vitro, the in vivo functionality of CryB W338F is remarkable); Cereibacter sphaeroides [von Zadow 2016]
- W390F (site-directed mutagenesis, the mutant shows highly reduced light-induced spectral changes compared to wild-type); Agrobacterium fabrum [Graf 2015]
- W390F/Y391F (site-directed mutagenesis, the mutant shows highly reduced light-induced spectral changes compared to wild-type); Agrobacterium fabrum [Graf 2015]
- W398A (some enzymatic activity is retained); Xenopus laevis [Hitomi 2001]
- Y387F (site-directed mutagenesis, the mutant cells show altered survival rates compaired to wild-type cells, the mutant has a slightly reduced FAD content compared to wild-type); Cereibacter sphaeroides [von Zadow 2016]
- Y391A (site-directed mutagenesis, Tyr391 replacement by alanine blocks photoreduction); Agrobacterium fabrum [Holub 2018]
- Y391F (site-directed mutagenesis, Tyr391 replacement by phenylalanine does not block photoreduction); Agrobacterium fabrum [Holub 2018]
- Y391F (site-directed mutagenesis, the mutant Y391F shows wild-type-like light-induced spectral changes); Agrobacterium fabrum [Graf 2015]
- Y391F (site-directed mutagenesis, the mutant cells show altered survival rates compaired to wild-type cells, the mutant has a slightly reduced FAD content compared to wild-type); Cereibacter sphaeroides [von Zadow 2016]
- Y391W (site-directed mutagenesis, replacement of Tyr391 by Trp results in loss of FAD and DMRL chromophores, Trp might participate in the electron transfer cascade); Agrobacterium fabrum [Holub 2018]
- Y399F (site-directed mutagenesis, the mutant Y391F shows slightly reduced light-induced spectral changes compared to wild-type); Agrobacterium fabrum [Graf 2015]
- Y399F (site-directed mutagenesis, the mutant shows highly reduced light-induced spectral changes compared to wild-type); Agrobacterium fabrum [Graf 2015]
- Y424F (site-directed mutagenesis, photoreduction of the mutant is indistinguishable from the wild-type, DNA binding assays are performed with single-stranded oligonucleotides with or without (6-4)TT lesion, the mutant repair activity is lost); Agrobacterium fabrum [Graf 2015]
- Y424F (site-directed mutagenesis, the PhrBY424F mutant shows reduced binding of lesion DNA and loss of DNA repair compared to wild-type. The mutation only affects local protein environments, whereas the overall fold remains unchanged. The crystal structure of PhrBY424F reveals a water network extending to His366, which are part of the lesion-binding site. Structure analysis of mutant PhrBY424F); Agrobacterium fabrum [Zhang 2017]
- Y430F (site-directed mutagenesis, photoreduction of the mutant is indistinguishable from the wild-type, DNA binding assays are performed with single-stranded oligonucleotides with or without (-4)TT lesion, the mutant repair activity is 70% reduced compared to wild-type); Agrobacterium fabrum [Graf 2015]
- Y460F (site-directed mutagenesis, photoreduction of the mutant is indistinguishable from the wild-type, DNA binding assays are performed with single-stranded oligonucleotides with or without (6-4)TT lesion, the mutant repair activity is unaltered compared to wild-type); Agrobacterium fabrum [Graf 2015]

Subunits:
- the N-terminal region of Cry1 contains a conserved DNA photolyase domain (Pfam00875) between amino acid positions 6 and 173, and a FAD-binding domain (Pfam03441) in the amino acid positions 239 to 549, involved in binding a light harvesting cofactor, while the C-terminal domain (residues 550 to 628) does not show similarity to any known domain, homology structure modeling, structure comparisons, overview; Trichoderma reesei [Guzman-Moreno 2014]
- x * 64200, about, sequence calculation; Chlamydomonas sp. ICE-L [An 2018]

Molecular weight:
- 110000 Da (molecular weight of fusion protein, determined by SDS-PAGE); Drosophila melanogaster [Sancar 2006]
- 40000 Da (SDS-PAGE); Homo sapiens [Wakasugi 1996]
- 62000 Da (SDS-PAGE); Drosophila melanogaster [Todo 1997b]
- 62000 Da (deduced from cDNA); Drosophila melanogaster [Todo 1996]
- 63000 Da (SDS-PAGE); Homo sapiens [Todo 1997a]
- 63920 Da (calculated from amino acid sequence); Aphrocallistes vastus [Schroder 2003]
- 65000 Da (SDS-PAGE); Aphrocallistes vastus [Schroder 2003]
- 67000 Da (deduced from cDNA); Dunaliella salina [Yi 2006]

pH optimum:
- 10 ((6-4) photolyase in the alkaline treated algae cells exhibit much more efficient repair than that in the normally cultured algae cells); Dunaliella salina [Zhang 2011b]
- 7 (assay at); Agrobacterium fabrum [Holub 2018, Zhang 2017]
- 7-7.5 (assay at); Agrobacterium fabrum [Graf 2015]
- 7.4 (assay at); Xenopus laevis, Crotalus atrox [Hitomi 1997, Kim 1996]
- 7.5 (assay at); Arabidopsis thaliana, Cyanidioschyzon merolae, Agrobacterium tumefaciens [Li 2010, Asimgil 2012, Zhang 2013]
- 7.6 (assay at); Chlamydomonas sp. ICE-L [An 2018]
- 8 (assay at); Xenopus laevis [Yamamoto 2006]
- 8.3 (assay at); Cereibacter sphaeroides [von Zadow 2016]
- 8.5; Xenopus laevis [Hitomi 2001]
- 8.5 (maximum activity occurs at pH 8.5 and is 2.4fold higher than that at pH 7.0); Dunaliella salina [Yan Lv 2008]
- 9.5; Xenopus laevis [Schleicher 2007]

pH range:
- 6-9 (wild-type, K281G mutant and K281R mutant show no differences in this pH range. Highest activity is reached at pH 9.0); Dunaliella salina [Zhang 2011b]
- 6-9.5; Xenopus laevis [Schleicher 2007]
- 8.5-9; Xenopus laevis [Hitomi 2001]
- 8.5-9 (highest activity at); Dunaliella salina [Yan Lv 2008]
- 9-11 (in this pH range wild-type, K281G mutant and K281R mutant show different activities: The activity of K281G mutant declines sharply and less than 30% of the activity is retained at pH 11.0, whereas K281R mutant and the wild-type shows more tolerance to the high pH (9.0-11.0), and at pH 11.0, 78.5% and 62.3% of the activity are retained, respectively); Dunaliella salina [Zhang 2011b]

Temperature optimum:
- assay carried out at room temperature; Dunaliella salina, Arabidopsis thaliana [Zhang 2011b, Li 2010]
- 15 °C (assay at); Cereibacter sphaeroides, Chlamydomonas sp. ICE-L [von Zadow 2016, An 2018]
- 20 °C (assay at); Agrobacterium fabrum [Graf 2015]
- 22 °C (assay at room temperature); Cyanidioschyzon merolae [Asimgil 2012]
- 25 °C (assay at); Agrobacterium fabrum [Holub 2018, Zhang 2017]

pI:
- 8.86 (sequence calculation); Chlamydomonas sp. ICE-L [An 2018]

Storage:
- activity is unstable and it is lost upon storage at -20° or -70°C for 2-3 months; Crotalus atrox [Kim 1996]
- glycerol to a final concentration of 50% (v/v) is added to the photolyase, storage at -70°C; Drosophila melanogaster [Sancar 2006]
- protein in aliquots is kept at -20°C until further use or stored at -80°C. The protein sample remained active after 6 months storage; Xenopus laevis [Kim 1996]
- protein is stored in aliquots at -80 °C after addition of glycerol to 20%; Homo sapiens [Wakasugi 1996]

Crystal structure:
- determination of a crystal structure of Drosophila melanogaster (6-4) PL (Dm64) bound to a 15-mer DNA duplex containing a central T(6-4)T lesion; Drosophila melanogaster [Yamamoto 2017]
- hanging drop vapor diffusion at 4°C; Arabidopsis thaliana [Hitomi 2009]
- purified recombinant His-tagged enzyme, hanging drop vapor diffusion method, mixing of 0.005 ml of protein in 12.5 mM Tris (hydroxymethyl) amino methane, 1.25 mM EDTA, 2.5% v/v glycerol, 75 mM sodium chloride, pH 7.8, with 0.005 ml of reservoir solution containing 2-6% w/v PEG400, 100 mM 2-(N-morpholino) ethanesulfonic acid buffer, pH 6.0, 25°C, 3-7 days, X-ray diffraction structure determination and analysis at 1.45-1.95 A resolution; Agrobacterium tumefaciens [Zhang 2013]
- purified recombinant PhrBI51W mutant, is crystallized by hanging drop vapor diffusion method, mixing of 5 mg/ml protein in 12.5 mM Tris, 1.25 mM EDTA, 2.5% w/v glycerol, and 75 mM sodium chloride, pH 7.8, with reservoir solution containing 5% PEG 400 and 100 mM 2-(N-morpholino) ethanesulfonic acid, pH 6.5, in a 1:1 ratio, X-ray diffraction structure determination and analysis at 2.15 A resolution, molecular replacement using the wild-type PhrBWT structure, PDB ID 4DJA, as the initial search model. Purified recombinant PhrBY424F mutant is crystallized by sitting drop vapor diffusion method, mixing 0.004 ml of 4-6 mg/ml protein in 12.5 mM Tris, 1.25 mM EDTA, 2.5% w/v glycerol, and 75 mM sodium chloride, pH 7.8, with an equal volume of reservoir solution containing 5% w/v PEG 400, 100 mM 2-(N-morpholino) ethanesulfonic acid, pH 6.0, and equilibration against 1 mLl of reservoir solution at 16°C, in darkness, 3-7 days, X-ray diffraction structure determination and analysis at 2.50 A resolution; Agrobacterium fabrum [Zhang 2017]
- T(6-4)C lesion containing DNA duplex in complex with the (6-4) photolyase, by the hanging-drop vapour diffusion method, at 18°C, to 2.95 A resolution. Lesion is flipped out of the opened DNA duplex into the active site of the enzyme; Drosophila melanogaster [Glas 2009]
- to study how the enzyme recognizes the T(6-4)C and T(Dew)C lesion analogues in the active site, DNA duplexes are crystallized together with the (6-4) photolyase; Drosophila melanogaster [Glas 2010]
- two crystal structures of the (6-4) photolyase bound to lesion containing DNA before and after repair, repair does not involve oxetane formation before light-induced electron transfer. The histidine 369, supposed to activate the acylimine, is in a position that does not allow efficient proton donation and hence activation of this substructure; Drosophila melanogaster [Mueller 2009]

Cloning:
- a cDNA of (6-4)photolyase from Dunaliella salina is cloned, sequenced and its amino acid sequence is deduced; Dunaliella salina [Yi 2006]
- cloned and overexpressed in Escherichia coli; Xenopus laevis [Schleicher 2007]
- DNA and amino acid sequence determination and analysis, sequence comparisons and phylogenetic analysis, quantitative real-time PCR enzyme expression analysis; Xiphophorus maculatus, Xiphophorus couchianus [Walter 2014]
- due to insolubility problems (6-4) photolyases is overexpressed as a fusion protein in Escherichia coli. Plasmid pXZ1997, a derivative of pMal-c2 containing the Drosophila melanogaster phr(6-4) cDNA fused in frame to the malE gene encoding maltose-binding protein (MBP), is propagated in Escherichia coli strain UNC523 (phr::kan uvrA::Tn10) selecting for ampicillin resistance. Cells are cultured in 2 liter of LB to A600: 0.60.8. IPTG is added to 0.3 mM, and incubation continued for 6 h prior to harvesting the cells by centrifugation.; Drosophila melanogaster [Sancar 2006]
- expressed as a GST-fusion protein in Escherichia coli; Xenopus laevis [Hitomi 1997]
- expressed as a GST-tagged fusion protein in Escherichia coli; Dunaliella salina [Yan Lv 2008]
- expressed as a GSTtagged fusion protein in Escherichia coli; Homo sapiens [Todo 1997a]
- expressed as a His-tagged fusion protein; Arabidopsis thaliana [Li 2010]
- expressed in Escherichia coli; Xenopus laevis, Arabidopsis thaliana, Dunaliella salina [Hitomi 2001, Li 2006, Zhang 2011b]
- expressed in Escherichia coli as a GST-fusion protein; Xenopus laevis [Todo 1997c]
- expressed in Escherichia coli as a MBP-PL-(6-4) fusion protein; Drosophila melanogaster [Zhao 1997]
- expressed in Escherichia coli, fusion protein with glutathione S-transferase; Aphrocallistes vastus [Schroder 2003]
- expression in Escherichia coli; Arabidopsis thaliana [Hitomi 2009]
- expression of N-terminally His-tagged enzyme in Escherichia coli strain BL21(DE3); Xenopus laevis [Yamada 2012]
- gene 6-4CiPhr, transcriptome analysis and cloning, DNA and amino acid sequence determination and analysis, phylogenetic tree, real-time PCR enzyme expression analysis, functional recombinant expression of C-terminally His-tagged enzyme in a photolyase-deficient Escherichia coli strain; Chlamydomonas sp. ICE-L [An 2018]
- gene cry1, sequence comparisons and phylogenetic analysis; Trichoderma reesei [Guzman-Moreno 2014]
- gene phrB, recombinant expression of His-tagged wild-type and mutant enzymes in Escherichia coli strain ER2566; Agrobacterium fabrum [Holub 2018]
- gene RSP_3077 or cryB, recombinant expression of His-tagged wild-type and mutant enzymes in Escherichia coli strains BL21(DE3)pLysS or Rosetta(DE3)pRARE; Cereibacter sphaeroides [von Zadow 2016]
- overexpressed in Escherichia coli; Drosophila melanogaster [Glas 2009]
- phylogenetic analysis, DNA and amino acid sequence determination and analysis, expression of isozymes in Escherichia coli strain UNC 523 from pMal-c2x vector; Cyanidioschyzon merolae [Asimgil 2012]
- recombinant expression of GST-tagged enzyme in Escherichia coli, and recombinant expression of His-tagged wild-type and mutant enzymes in Escherichia coli strain C41(DE3). Photorepair difference FTIR spectra of Xenopus laevis (6-4) PHR using His-tagged sample and GST-tagged sample, overview; Xenopus laevis [Yamada 2015]
- recombinant expression of His-tagged enzyme in Escherichia coli; Agrobacterium tumefaciens [Zhang 2013]
- recombinant expression of wild-type and mutant enzymes in Escherichia coli; Agrobacterium fabrum [Graf 2015]
- recombinant protein expressed in Escherichia coli; Drosophila melanogaster [Todo 1996]

References:
[Schroder 2003] Schroder, H.C.; Krasko, A.; Gundacker, D.; Leys, S.P.; Muller, I.M.; Muller, W.E. Molecular and functional analysis of the (6-4) photolyase from the hexactinellid Aphrocallistes vastus (2003), Biochim. Biophys. Acta, 1651, 41-49.
[Hitomi 2001] Hitomi, K.; Nakamura, H.; Kim, S.T.; Mizukoshi, T.; Ishikawa, T.; Iwai, S.; Todo, T. Role of two histidines in the (6-4) photolyase reaction (2001), J. Biol. Chem., 276, 10103-10109.
[Yi 2006] Yi, Y.; Yi, C.; Qian, L.; Min, L.; Long, C.; Linhan, B.; Zhirong, Y.; Dairong, Q. Cloning and sequence analysis of the gene encoding (6-4) photolyase from Dunaliella salina (2006), Biotechnol. Lett., 28, 309-314.
[Yan Lv 2008] Yan Lv, X.; Rong Qiao, D.; Xiong, Y.; Xu, H.; You, F.F.; Cao, Y.; He, X. Photoreactivation of (6-4) photolyase in Dunaliella salina (2008), FEMS Microbiol. Lett., 283, 42-46.
[Zhao 1997] Zhao, X.; Liu, J.; Hsu, D.S.; Zhao, S.; Taylor, J.S.; Sancar, A. Reaction mechanism of (6-4) photolyase (1997), J. Biol. Chem., 272, 32580-32590.
[Hitomi 1997] Hitomi, K.; Kim, S.T.; Iwai, S.; Harima, N.; Otoshi, E.; Ikenaga, M.; Todo, T. Binding and catalytic properties of Xenopus (6-4) photolyase (1997), J. Biol. Chem., 272, 32591-32598.
[Schleicher 2007] Schleicher, E.; Hitomi, K.; Kay, C.W.; Getzoff, E.D.; Todo, T.; Weber, S. Electron nuclear double resonance differentiates complementary roles for active site histidines in (6-4) photolyase (2007), J. Biol. Chem., 282, 4738-4747.
[Li 2006] Li, J.; Uchida, T.; Ohta, T.; Todo, T.; Kitagawa, T. Characteristic structure and environment in FAD cofactor of (6-4) photolyase along function revealed by resonance Raman spectroscopy (2006), J. Phys. Chem. B, 110, 16724-16732.
[Sancar 2006] Sancar, G.B.; Sancar, A. Purification and characterization of DNA photolyases (2006), Methods Enzymol., 408, 121-156.
[Todo 1997a] Todo, T.; Tsuji, H.; Otoshi, E.; Hitomi, K.; Kim, S.T.; Ikenaga, M. Characterization of a human homolog of (6-4) photolyase (1997), Mutat. Res., 384, 195-204.
[Todo 1997b] Todo, T.; Ryo, H.; Borden, A.; Lawrence, C.; Sakaguchi, K.; Hirata, H.; Nomura, T. Non-mutagenic repair of (6-4)photoproducts by (6-4)photolyase purified from Drosophila melanogaster (1997), Mutat. Res., 385, 83-93.
[Wakasugi 1996] Wakasugi, M.; Abe, Y.; Yoshida, Y.; Matsunaga, T.; Nikaido, O. Purification of a novel UV-damaged-DNA binding protein highly specific for (6-4) photoproduct (1996), Nucleic Acids Res., 24, 1099-1004.
[Todo 1997c] Todo, T.; Kim, S.T.; Hitomi, K.; Otoshi, E.; Inui, T.; Morioka, H.; Kobayashi, H.; Ohtsuka, E.; Toh, H.; Ikenaga, M. Flavin adenine dinucleotide as a chromophore of the Xenopus (6-4)photolyase (1997), Nucleic Acids Res., 25, 764-768.
[Yamamoto 2006] Yamamoto, J.; Hitomi, K.; Todo, T.; Iwai, S. Synthesis of oligonucleotides containing the Dewar valence isomer of the (6-4) photoproduct and their application to (6-4) photolyase studies (2006), Nucleic Acids Symp. Ser., 50, 61-62.
[Kim 1996] Kim, S.T.; Malhotra, K.; Taylor, J.S.; Sancar, A. Purification and partial characterization of (6-4) photoproduct DNA photolyase from Xenopus laevis (1996), Photochem. Photobiol., 63, 292-295.
[Chen 1994] Chen, J.J.; Mitchell, D.L.; Britt, A.B. A light-dependent pathway for the elimination of UV-induced pyrimidine (6-4) pyrimidinone photoproducts in Arabidopsis (1994), Plant Cell, 6, 1311-1317.
[Todo 1996] Todo, T.; Ryo, H.; Yamamoto, K.; Toh, H.; Inui, T.; Ayaki, H.; Nomura, T.; Ikenaga, M. Similarity among the Drosophila (6-4)photolyase, a human photolyase homolog, and the DNA photolyase-blue-light photoreceptor family (1996), Science, 272, 109-112.
[Hitomi 2009] Hitomi, K.; DiTacchio, L.; Arvai, A.S.; Yamamoto, J.; Kim, S.T.; Todo, T.; Tainer, J.A.; Iwai, S.; Panda, S.; Getzoff, E.D. Functional motifs in the (6-4) photolyase crystal structure make a comparative framework for DNA repair photolyases and clock cryptochromes (2009), Proc. Natl. Acad. Sci. USA, 106, 6962-6967.
[Glas 2009] Glas, A.F.; Schneider, S.; Maul, M.J.; Hennecke, U.; Carell, T. Crystal structure of the T(6-4)C lesion in complex with a (6-4) DNA photolyase and repair of UV-induced (6-4) and Dewar photolesions (2009), Chemistry, 15, 10387-10396.
[Mueller 2009] Mueller, M.; Carell, T. Structural biology of DNA photolyases and cryptochromes (2009), Curr. Opin. Struct. Biol., 19, 277-285.
[Zhang 2011b] Zhang, F.; Xu, H.; Cao, Y.; Wen, T.; Lin, J.; Ma, G.; Qiao, D.; Cao, Y. Role of Lys281 in the Dunaliella salina (6-4) photolyase reaction (2011), Curr. Microbiol., 62, 146-151.
[Glas 2010] Glas, A.; Kaya, E.; Schneider, S.; Heil, K.; Fazio, D.; Maul, M.; Carell, T. DNA (6-4) photolyases reduce dewar isomers for isomerization into (6-4) lesions (2010), J. Am. Chem. Soc., 132, 3254-3255.
[Li 2010] Li, J.; Liu, Z.; Tan, C.; Guo, X.; Wang, L.; Sancar, A.; Zhong, D. Dynamics and mechanism of repair of ultraviolet-induced (6-4) photoproduct by photolyase (2010), Nature, 466, 887-890.
[Yamada 2012] Yamada, D.; Zhang, Y.; Iwata, T.; Hitomi, K.; Getzoff, E.D.; Kandori, H. Fourier-transform infrared study of the photoactivation process of Xenopus (6-4) photolyase (2012), Biochemistry, 51, 5774-5783.
[Asimgil 2012] Asimgil, H.; Kavakli, I.H. Purification and characterization of five members of photolyase/cryptochrome family from Cyanidioschyzon merolae (2012), Plant Sci., 185-186, 190-198.
[Zhang 2013] Zhang, F.; Scheerer, P.; Oberpichler, I.; Lamparter, T.; Krauss, N. Crystal structure of a prokaryotic (6-4) photolyase with an Fe-S cluster and a 6,7-dimethyl-8-ribityllumazine antenna chromophore (2013), Proc. Natl. Acad. Sci. USA, 110, 7217-7222.
[Yamada 2015] Yamada, D.; Iwata, T.; Yamamoto, J.; Hitomi, K.; Todo, T.; Iwai, S.; Getzoff, E.D.; Kandori, H. Structural role of two histidines in the (6-4) photolyase reaction (2015), Biophys. Physicobiol., 12, 139-144 .
[Holub 2018] Holub, D.; Ma, H.; Krauss, N.; Lamparter, T.; Elstner, M.; Gillet, N. Functional role of an unusual tyrosine residue in the electron transfer chain of a prokaryotic (6-4) photolyase (2018), Chem. Sci., 9, 1259-1272 .
[Walter 2014] Walter, D.; Boswell, M.; Volk de Garcia, S.; Walter, S.; Breitenfeldt, E.; Boswell, W.; Walter, R. Characterization and differential expression of CPD and 6-4 DNA photolyases in Xiphophorus species and interspecies hybrids (2014), Comp. Biochem. Physiol. C, 163, 77-85 .
[von Zadow 2016] von Zadow, A.; Ignatz, E.; Pokorny, R.; Essen, L.O.; Klug, G. Rhodobacter sphaeroides CryB is a bacterial cryptochrome with (6-4) photolyase activity (2016), FEBS J., 283, 4291-4309 .
[An 2018] An, M.; Zheng, Z.; Qu, C.; Wang, X.; Chen, H.; Shi, C.; Miao, J. The first (6-4) photolyase with DNA damage repair activity from the Antarctic microalga Chlamydomonas sp. ICE-L (2018), Mutat. Res., 809, 13-19 .
[Zhang 2017] Zhang, F.; Ma, H.; Bowatte, K.; Kwiatkowski, D.; Mittmann, E.; Qasem, H.; Krauss, N.; Zeng, X.; Ren, Z.; Scheerer, P.; Yang, X.; Lamparter, T. Crystal structures of bacterial (6-4) photolyase mutants with impaired DNA repair activity (2017), Photochem. Photobiol., 93, 304-314 .
[Yamamoto 2017] Yamamoto, J.; Plaza, P.; Brettel, K. Repair of (6-4) lesions in DNA by (6-4) photolyase 20 years of quest for the photoreaction mechanism (2017), Photochem. Photobiol., 93, 51-66 .
[Graf 2015] Graf, D.; Wesslowski, J.; Ma, H.; Scheerer, P.; Krauss, N.; Oberpichler, I.; Zhang, F.; Lamparter, T. Key amino acids in the bacterial (6-4) photolyase PhrB from Agrobacterium fabrum (2015), PLoS ONE, 10, e0140955 .
[Guzman-Moreno 2014] Guzman-Moreno, J.; Flores-Martinez, A.; Brieba, L.G.; Herrera-Estrella, A. The Trichoderma reesei Cry1 protein is a member of the cryptochrome/photolyase family with 6-4 photoproduct repair activity (2014), PLoS ONE, 9, e100625 .